Ligand: L838417
Type: synthetic organic

Targets:
- GABAA receptor α1 subunit [GABRA1] (allosteric modulator, antagonist, selective; human; PMID 30275042)
- GABAA receptor α2 subunit [GABRA2] (allosteric modulator, partial agonist, selective; human; partially selective; PMID 30275042)
- GABAA receptor α3 subunit [GABRA3] (allosteric modulator, partial agonist, selective; human; partially selective; PMID 30275042)
- GABAA receptor α5 subunit [GABRA5] (allosteric modulator, partial agonist, selective; human; partially selective; PMID 30275042)